PCDH17 (Homo sapiens): relations recorded in Comparative Toxicogenomics Database
This database curates links between chemicals and genes. Its gene-to-gene pairs are inferred by rule, often only because both genes are linked to the same chemical, so the cited papers may not show a direct effect.

PCDH17 has its expression controlled by NOG [PMID 27188386].
PCDH17 has its state changed by ABCC1 [PMID 12018890, 23052202, 26598702]; AQP9 [PMID 15336539, 16968895, 19100828, 23563754, 25953102, 26598702]; CSF3 [PMID 22940758, 26598702]; SLC2A1 [PMID 17064664, 26598702].
PCDH17 is affected by Arsenic Trioxide [PMID 26598702]; N-methyl-4-phenylpyridinium [PMID 24810058]; S-(1,2-dichlorovinyl)-L-cysteine [PMID 35811015]; acetylsalicylic acid [PMID 11906190]; aflatoxin B1 [PMID 27153756]; all-trans-retinoic acid [PMID 21934132, 23724009]; arsenite(3-) [PMID 23974009]; benzo[a]pyrene [PMID 27901495]; dorsomorphin [PMID 27188386]; doxorubicin [PMID 29803840]; entinostat [PMID 27188386]; fulvestrant [PMID 31601247]; lipopolysaccharide [PMID 35811015]; medroxyprogesterone acetate [PMID 20843944]; mercury dibromide [PMID 26272509, 27188386]; methylisothiazolinone [PMID 31629900]; methylmercury chloride [PMID 28001369]; potassium chromate [PMID 22714537]; rotenone [PMID 29955902]; sodium arsenite [PMID 28589171]; sulindac [PMID 11906190]; temozolomide [PMID 31758290]; testosterone enanthate [PMID 17440010]; titanium dioxide [PMID 19695317, 23557971]; trichostatin A [PMID 24935251].
PCDH17 is affected by valproic acid [PMID 19101580, 23179753, 24383497, 25979313, 28001369]; zoledronic acid [PMID 24714768].